Gnt-II system L-idonate transporter (idnT, b4265, UniProt P39344); also called L-Ido transporter, 5-keto-D-gluconate transporter

Organism: Escherichia coli K-12 MG1655
Location: Cell inner membrane; Multi-pass membrane protein
General function: Involved in gluconate transmembrane transporter activity
Specific function: Transports L-idonate, D-gluconate and 5-keto-D- gluconate, from the periplasm across the inner membrane

Metabolites:
5-Keto-D-gluconate; D-Galactonate; Gluconic acid; Hydrogen ion; L-Idonate

Gene Ontology:
Component: cell part; membrane
Function: carboxylic acid transmembrane transporter activity; gluconate transmembrane transporter activity; monocarboxylic acid transmembrane transporter activity; organic acid transmembrane transporter activity; substrate-specific transmembrane transporter activity; transmembrane transporter activity; transporter activity
Process: carboxylic acid transport; establishment of localization; gluconate transport; monocarboxylic acid transport; organic acid transport; transport

References:
PMID 9658018, PMID 9278503, PMID 7610040, PMID 15919996, PMID 16738553, PMID 17088549